OptFlux repository model iFap484: zinc
Organism: Faecalibacterium prausnitzii
2 reactions and 4 genes.

- ATP_C10H16N5O13P3 [cytosol] + H2O_H2O [cytosol] + Zinc_Zn [cytosol] -> ADP_C10H15N5O10P2 [cytosol] + H+ [cytosol] + Phosphate_H3O4P [cytosol] + Zinc_Zn [extraorganism]. Zinc (Zn+2) ABC transporter (periplasm) (EC 3.6.3.5), encoded by FAEPRAA2165_00119 and FAEPRAA2165_03256.
- Zinc_Zn [extraorganism] -> Zinc_Zn [cytosol]. zinc transport in via permease (no H+), encoded by FAEPRAA2165_00777 and FAEPRAA2165_02238.

Genes: FAEPRAA2165_00119, FAEPRAA2165_03256, FAEPRAA2165_00777, FAEPRAA2165_02238